# CYCS
Type: protein
Organism: Homo sapiens
Identifier: P99999
Protein name: Cytochrome c

Curated causal relations that act on it:
3a (ORF3a protein, Severe acute respiratory syndrome-related coronavirus) up-regulates the activity of CYCS (indirect).
  Evidence (PMID 18632968; Homo sapiens): Thus, caspase-9 activation and cytochrome c release in cells expressing the 3a protein indicated that this viral protein also activates the intrinsic pathway of apoptosis.

BAK1 (Bcl-2 homologous antagonist/killer) up-regulates CYCS (indirect).
  Evidence (PMID 18097445; Homo sapiens): This process of mitochondrial outer membrane permeabilization (momp) results in the release of cycs. It is commonly thought that bax and bak form pores in membranes

BAX (Apoptosis regulator BAX) up-regulates CYCS (indirect).
  Evidence (PMID 18097445; Homo sapiens): This process of mitochondrial outer membrane permeabilization (momp) results in the release of cycs.it is commonly thought that bax and bak form pores in membranes

BID (BH3-interacting domain death agonist) up-regulates the activity of CYCS (indirect).
  Evidence (PMID 9727492; Homo sapiens; Translocation from Mitochondria to Cytosol): TBID induces first the clustering of mitochondria around the nuclei and release of cytochrome c.

CASP8 (Caspase-8) up-regulates the activity of CYCS (indirect).
  Evidence (PMID 10364179; Homo sapiens, JURKAT cell; Translocation from Mitochondria to Cytosol): Caspase-8 triggered rapid cytochrome c release from mitochondria. The effect was indirect.

Caspase 8 complex (complex: CASP8) up-regulates the activity of CYCS (indirect).
  Evidence (PMID 10364179; Homo sapiens, JURKAT cell; Translocation from Mitochondria to Cytosol): Caspase-8 triggered rapid cytochrome c release from mitochondria. The effect was indirect.

TP53 (Cellular tumor antigen p53) up-regulates CYCS (indirect).
  Evidence (PMID 19007744; Homo sapiens; Translocation from Mitochondria to Cytosol): P53 translocation precedes changes of mitochondrial membrane potential, cytochrome c release and caspase activation

CoQ-cytochrome c reductase-Mitochondrial respiratory chain complex III (complex: UQCRQ, UQCR11, MT-CYB, UQCRH, CYC1, UQCRB, UQCRC2, UQCRC1, UQCRFS1, UQCR10) up-regulates the activity of CYCS by chemical modification.
  Evidence (PMID 14977419; Homo sapiens): The bc1 complexes are intrinsic membrane proteins that catalyze the oxidation of ubihydroquinone and the reduction of cytochrome c in mitochondrial respiratory chains and bacterial photosynthetic and respiratory chains. The bc1 complex operates through a Q-cycle mechanism that couples electron transfer to generation of the proton gradient that drives ATP synthesis.

HCCS (Holocytochrome c-type synthase) up-regulates the activity of CYCS by chemical modification.
  Evidence (PMID 10563795; Homo sapiens): Cytochrome c oxidase catalyzes the reduction of molecular oxygen to water, a process in which four electrons, four protons, and one molecule of oxygen are consumed. The reaction is coupled to the pumping of four additional protons across the membrane. According to the currently accepted concept, the pumping of all four protons occurs after the binding of oxygen to the reduced enzyme and is exclusively coupled to the last two electron transfer steps.

heme b (small molecule) up-regulates the activity of CYCS by chemical modification.
  Evidence (PMID 23150584; Homo sapiens): Spectroscopic analyses of HCCS alone and complexes of HCCS with site-directed variants of cytochrome c revealed the fundamental steps of heme attachment and maturation. A conserved histidine in HCCS (His154) provided the key ligand to the heme iron. Formation of the HCCS:heme complex served as the platform for interaction with apocytochrome c.

BAK1 (Bcl-2 homologous antagonist/killer) up-regulates CYCS by relocalization.
  Evidence (PMID 11175253; Homo sapiens; Translocation from Mitochondria to Cytosol): Allosteric activation of bak induces its intramembranous oligomerization into a proposed pore for cytochrome c efflux

BAX (Apoptosis regulator BAX) up-regulates CYCS by relocalization.
  Evidence (PMID 10629050; Homo sapiens; Translocation from Mitochondria to Cytosol): The integration of bax oligomers in the outer mitochondrial membrane is followed by cytochrome crelease

PPARGC1A (Peroxisome proliferator-activated receptor gamma coactivator 1-alpha) increases the expression of CYCS by transcriptional regulation (indirect).
  Evidence (PMID 23021218; Mus musculus, adipocyte): PGC1a is known to drive the expression of many genes involved in mitochondrial oxidative phosphorylation, including cytochrome c (CytC) and the cyto- chrome C oxidative (COX) subunits (CoxIII, Cox4il, Cox5b, Cox7a, and Cox8b).

PRKAA1 (5'-AMP-activated protein kinase catalytic subunit alpha-1) increases the expression of CYCS by transcriptional regulation (indirect).
  Evidence (PMID 17609368; Homo sapiens, muscle, skeletal muscle): Severalin vivostudies using aicar to activate ampk chronically determined that mitochondrial enzymes [e.g., cytochromec, uncoupling protein 3 (ucp-3)] (1518) and proteins involved in glucose uptake (glut4) (1820) are increased at the transcriptional level in skeletal muscle.

BCL2 (Apoptosis regulator Bcl-2) down-regulates the activity of CYCS (indirect).
  Evidence (PMID 12624108; Homo sapiens, HeLa cell): Bcl-2 blocked the release of mitochondrial cytochrome c

PINK1 (Serine/threonine-protein kinase PINK1, mitochondrial) down-regulates the quantity of CYCS.
  Evidence (PMID 20012177; Homo sapiens, neuron): There is a strong cyto-protective role of PINK1 in maintaining mitochondrial homeostasis via different mechanisms. Overexpression of wild-type PINK1 in SH-SY5Y neuroblastoma cells stabilizes respiring mitochondrial networks through various mechanisms that include maintaining mitochondrial membrane potential, reducing basal and neurotoxin-induced ROS, suppression of cytochrome c release, reversal of toxin-induced fission, and suppression of autophagy

AKT1 (RAC-alpha serine/threonine-protein kinase) down-regulates the activity of CYCS by phosphorylation at Tyr47 (KTGQAPGySYTAANK).
  Evidence (PMID 32781572; in vitro): Finally, we propose that pro-survival kinase Akt (protein kinase B) is a likely mediator of the S47 phosphorylation of Cytc in the brain.

AKT2 (RAC-beta serine/threonine-protein kinase) down-regulates the activity of CYCS by phosphorylation at Tyr47 (KTGQAPGySYTAANK).
  Evidence (PMID 32781572; in vitro): Finally, we propose that pro-survival kinase Akt (protein kinase B) is a likely mediator of the S47 phosphorylation of Cytc in the brain.

AKT3 (RAC-gamma serine/threonine-protein kinase) down-regulates the activity of CYCS by phosphorylation at Tyr47 (KTGQAPGySYTAANK).
  Evidence (PMID 32781572; in vitro): Finally, we propose that pro-survival kinase Akt (protein kinase B) is a likely mediator of the S47 phosphorylation of Cytc in the brain.

GHITM (Growth hormone-inducible transmembrane protein) down-regulates the quantity of CYCS by relocalization.
  Evidence (PMID 18417609; Homo sapiens, HeLa cell): MICS1 was clearly coprecipitated with cytochrome c-3FLAG and the amount was DSP concentration-dependent (Figure 6A). Together with the finding that overexpression of exogenous MICS1 delayed the apoptotic release of cytochrome c in normal-serum level medium (Figure 4A), these results suggest that MICS1 helps to retain cytochrome c in the inner membrane, apart from the morphological changes.